Candidate Homo sapiens genes, from OCR of the figure and alias matching: BMP2, BMP4, EGF, NGF, TGFA, LTA, 100187907, TIRAP, LCK, ZAP70, UBE2N, UBE2V1, PLCG2

Caption: FC-66 expression of the Ingenuity NF-κB Signaling canonical pathway. Ingenuity software overlaid gene expression loadings from FC-66 onto a pre-designed pathway. Red = over-expressed in PTL-treated versus untreated, green = under-expressed.
Paper: Independent component analysis: mining microarray data for fundamental human gene expression modules. Jesse M. Engreitz, et al. J Biomed Inform. ;43(6):932-944. PMC2991480, F5
Pathway figure: FC-66 expression of the Ingenuity NFKB Signaling canonical pathway
